Unveiling the Therapeutic Potential of Squalene Synthase: Deciphering Its Biochemical Mechanism, Disease Implications, and Intriguing Ties to Ferroptosis
Unveiling the Therapeutic Potential of Squalene Synthase: Deciphering Its Biochemical Mechanism, Disease Implications, and Intriguing Ties to Ferroptosis. David Figueredo Picón, et al. Cancers (Basel). 2023 Jul;15(14):3731. PMC10378455, S1

Mevalonate pathway. Intermediates are shown in black, enzymes in blue, inhibitors in red, and biological usage in green.
